tetrabutylammonium
organism not stated, Comparative Toxicogenomics Database, MeSH C009405

Effects on cell and tissue processes:
- tetrabutylammonium inhibits the reaction [INS protein results in increased vasodilation], in Mesenteric Arteries (PMID 10572393)
